# ZIMMERLI_SAM_HOST/UNTREATED-24HPI_DN

Organism: Arabidopsis thaliana
Source: PlantGSEA

Downregulated genes for clones selected by SAM analysis-Host/Untreated-24 hpi (TableS3 PubmedID:15546348)

Arabidopsis does not support the growth and asexual reproduction of the barley pathogen, Blumeria graminis f. sp. hordei Bgh). A majority of germlings fail to penetrate the epidermal cell wall and papillae. To gain additional insight into this interaction, we determined whether the salicylic acid (SA) or jasmonate (JA)/ethylene (ET) defence pathways played a role in blocking barley powdery mildew infections. Only the eds1 mutant and NahG transgenics supported a modest increase in penetration success by the barley powdery mildew. We also compared the global gene expression patterns of Arabidopsis inoculated with the non-host barley powdery mildew to those inoculated with a virulent, host powdery mildew, Erysiphe cichoracearum. Genes repressed by inoculations with non-host and host powdery mildews relative to non-inoculated control plants accounted for two-thirds of the differentially expressed genes. A majority of these genes encoded components of photosynthesis and general metabolism. Consistent with this observation, Arabidopsis growth was inhibited following inoculation with Bgh, suggesting a shift in resource allocation from growth to defence. A number of defence-associated genes were induced during both interactions. These genes likely are components of basal defence responses, which do not effectively block host powdery mildew infections. In addition, genes encoding defensins, anti-microbial peptides whose expression is under the control of the JA/ET signalling pathway, were induced exclusively by non-host pathogens. Ectopic activation of JA/ET signalling protected Arabidopsis against two biotrophic host pathogens. Taken together, these Data suggest that biotrophic host pathogens must either suppress or fail to elicit the JA/ET signal transduction pathway.

Genes (70):
CRB, AT4G16630, AT3G54500, AT5G28750, PDCB4, PHS2, HPR, NFS1, AT4G29905, SKU5, EGY2, HEMA1, RPL9, AT4G33960, AT1G67870, PSBX, TLP18.3, TUB5, CAD9, AT5G65950, PRMT11, AT2G36240, OEP16-1, AT5G48790, PSBQ-2,
GLDP2, DELTA-TIP, LIL3:2, FBP, rpl23, UMAMIT8, AT2G25260, AT5G19940, GPX1, AT3G22440, LHCB2.2, DRT112, POM1, THIC, FED A, PSAF, AUX1, SEX4, TCP8, AT1G80380, AGP1, AT1G49740, HEME2, AT1G61770, EXO,
emb2726, PRXQ, AT3G47650, EMB3113, AT5G14970, RPE, HCEF1, LCR67, GME, HSFA1D, TIP2;2, AT2G37220, ATPD, RPS9, AT5G62350, TUA4, AT1G25390, CA1, LSM1A, CaS

Authors: Liming Lai and Xijin Ge
Collection: Literature
